Pathway: NAD(+) biosynthesis
Organism: Yarrowia lipolytica (strain CLIB 122 / E 150) (Yeast) (Candida lipolytica)

Class: Cofactor biosynthesis

Sub-pathway: quinolinate from L-kynurenine
Step 1 of 3: Kynurenine 3-monooxygenase, gene BNA4 (YALI0D09867g), UniProt Q6C9M8, EC 1.14.13.9
  L-kynurenine + NADPH + O2 + H(+) = 3-hydroxy-L-kynurenine + NADP(+) + H2O [RHEA:20545]
  Cofactors: FAD
  Location: Mitochondrion outer membrane
  Evidence for the pathway: by sequence model
Step 2 of 3: Kynureninase, gene BNA5 (YALI0B22902g), UniProt Q6CDM0, EC 3.7.1.3
  L-kynurenine + H2O = anthranilate + L-alanine + H(+) [RHEA:16813]
  3-hydroxy-L-kynurenine + H2O = 3-hydroxyanthranilate + L-alanine + H(+) [RHEA:25143]
  Cofactors: pyridoxal 5'-phosphate
  Location: Cytoplasm
  Function: Catalyzes the cleavage of L-kynurenine (L-Kyn) and L-3-hydroxykynurenine (L-3OHKyn) into anthranilic acid (AA) and 3-hydroxyanthranilic acid (3-OHAA), respectively.
  Evidence for the pathway: by sequence model
Step 3 of 3: 3-hydroxyanthranilate 3,4-dioxygenase, gene BNA1 (YALI0B02852g), UniProt Q6CFX1, EC 1.13.11.6
  3-hydroxyanthranilate + O2 = (2Z,4Z)-2-amino-3-carboxymuconate 6-semialdehyde [RHEA:17953]
  Cofactors: Fe(2+)
  Location: Cytoplasm
  Function: Catalyzes the oxidative ring opening of 3-hydroxyanthranilate to 2-amino-3-carboxymuconate semialdehyde, which spontaneously cyclizes to quinolinate.
  Evidence for the pathway: by sequence model
